Relations of Homo sapiens TIFA in PhosphoSitePlus, through Pathway Commons

TIFA has its phosphorylation controlled by AKT1 [PMID 26389808, 27965388, 28069801, 28514661, 28877472, 29581234 and 3 more]; ALPK1 [PMID 26389808, 27965388, 28069801, 28514661, 28877472, 29581234 and 3 more]; ALPK3 [PMID 26389808, 27965388, 28069801, 28514661, 28877472, 29581234 and 3 more]; AURKA [PMID 26389808, 27965388, 28069801, 28514661, 28877472, 29581234 and 3 more].
TIFA has its state changed by ALPK1 [PMID 15492226, 22566686, 26068852, 26389808, 27965388, 28069801 and 9 more].